2-deoxy-D-ribose 1-phosphate degradation in Staphylococcus aureus (strain MW2)

Class: Carbohydrate degradation

Sub-pathway: D-glyceraldehyde 3-phosphate and acetaldehyde from 2-deoxy-alpha-D-ribose 1-phosphate
Step 1 of 2: Phosphopentomutase, gene deoB (MW0113), UniProt P63926, EC 5.4.2.7
  2-deoxy-alpha-D-ribose 1-phosphate = 2-deoxy-D-ribose 5-phosphate [RHEA:27658]
  alpha-D-ribose 1-phosphate = D-ribose 5-phosphate [RHEA:18793]
  Cofactors: Mn(2+)
  Location: Cytoplasm
  Evidence for the pathway: by sequence model
Step 2 of 2: Deoxyribose-phosphate aldolase 1, gene deoC1 (MW0112), UniProt Q8NYR1, EC 4.1.2.4
  2-deoxy-D-ribose 5-phosphate = D-glyceraldehyde 3-phosphate + acetaldehyde [RHEA:12821]
  Location: Cytoplasm
  Evidence for the pathway: by sequence model
Step 2 of 2: Deoxyribose-phosphate aldolase 2, gene deoC2 (MW2061), UniProt Q8NVF5, EC 4.1.2.4
  2-deoxy-D-ribose 5-phosphate = D-glyceraldehyde 3-phosphate + acetaldehyde [RHEA:12821]
  Location: Cytoplasm
  Evidence for the pathway: by sequence model
